KEGG pathway diagram for antigen processing and presentation illustrating the central processes involved in antigen processing and presentation, which are essential for immune system function
Uncovering hidden genetic risk factors for breast and ovarian cancers in BRCA-negative women: a machine learning approach in the Saudi population. Nofe Alganmi, et al. PeerJ Comput Sci. 2024;10:e1942. PMC11042021, F8

The diagram focuses on the breakdown of pathogens into peptide fragments, their subsequent association with MHC molecules and their presentation to T cells, thereby triggering an immune response (Image source credit: Kanehisa Laboratories).

Text mining of the figure suggests these Homo sapiens genes: IFNG, TAP1, TAP2, CANX, TAPBP, CALR, B2M, CTSB, CD4
